MNXR107923: cephalosporin-C:2-oxoglutarate aminotransferase

Reaction: cephalosporin C (MNXM1321) + 2-oxoglutarate (MNXM1368744) = (7R)-7-(5-carboxy-5-oxopentanamido)deacetylcephalosporanate (MNXM2752) + D-glutamate (MNXM331)
Mass and charge balanced.
Compounds:
- cephalosporin C (MNXM1321; chebi:57511), C16H20N3O8S, charge -1, SMILES CC(=O)OCC1=C(C(=O)[O-])N2C(=O)[C@@H](NC(=O)CCC[C@@H]([NH3+])C(=O)[O-])[C@H]2SC1
- 2-oxoglutarate (MNXM1368744; chebi:16810), C5H4O5, charge -2, SMILES O=C([O-])CCC(=O)C(=O)[O-]
- (7R)-7-(5-carboxy-5-oxopentanamido)deacetylcephalosporanate (MNXM2752; chebi:57536), C16H16N2O9S, charge -2, SMILES CC(=O)OCC1=C(C(=O)[O-])N2C(=O)[C@@H](NC(=O)CCCC(=O)C(=O)[O-])[C@H]2SC1
- D-glutamate (MNXM331; chebi:29986), C5H8NO4, charge -1, SMILES [NH3+][C@H](CCC(=O)[O-])C(=O)[O-]
EC numbers: 2.6.1.74 (cephalosporin-C transaminase)

The same reaction in each source database:
- KEGG R03063 (cephalosporin-C:2-oxoglutarate aminotransferase): Cephalosporin C + 2-Oxoglutarate <=> (7R)-7-(5-Carboxy-5-oxopentanoyl)aminocephalosporinate + D-Glutamate
- MetaCyc CEPHALOSPORIN-C-TRANSAMINASE-RXN: (7R)-7-(5-carboxy-5-oxopentanamido)cephalosporanate + D-glutamate <=> cephalosporin C + 2-oxoglutarate
- Rhea 14553: (7R)-7-(5-carboxy-5-oxopentanamido)deacetylcephalosporanate + D-glutamate = cephalosporin C + 2-oxoglutarate
- ModelSEED rxn02197 (cephalosporin-C:2-oxoglutarate aminotransferase; L-alanine:cephalosporin-C aminotransferase; R03063; cephalosporin C aminotransferase; cephalosporin-C transaminase): 2-Oxoglutarate + Cephalosporin C = D-Glutamate + 7-(5-Carboxyl-5-oxopentanyl)aminocephalosporinate
